F igure  1.—
basA Regulates Cell Wall Organization and Asexual/Sexual Sporulation Ratio in Aspergillus nidulans. Shaojie Li, et al. Genetics. 2007 May;176(1):243-253. PMC1893078, F1

A simplified scheme for the sphingolipid synthesis pathway in A. nidulans. Enzymes and inhibitors for the corresponding reaction steps are listed on the left and right, respectively.

Candidate Homo sapiens genes, from OCR of the figure and alias matching: AURKA
